Pathway figure: Schematic diagram outlining the novel molecular targets of CAFG leading to bone anabolic effects in osteogenic cells and fracture healing induced by BMP2/Wnt/Beta-catenin pathway
Paper: A novel therapeutic approach with Caviunin-based isoflavonoid that en routes bone marrow cells to bone formation via BMP2/Wnt-β-catenin signaling. P Kushwaha, et al. Cell Death Dis. 2014 Sep;5(9):e1422. PMC4540190, F8
Automatic matches of the figure's words to Homo sapiens gene names (unchecked): DKK1, BMP2, SOST, SMAD1, CTNNB1, SMAD4, 100187907, RUNX2
Automatic matches of the figure's words to Mus musculus gene names (unchecked): Dkk1, Bmp2, Sost, Smad1, Ctnnb1, Smad4, Runx2

Caption: Schematic diagram outlining the novel molecular targets of CAFG leading to bone anabolic effects in osteogenic cells and fracture healing induced by BMP2/Wnt/β-catenin pathway. CAFG directly bind to BMP receptor and initiates Smad-dependent signaling. After phosphorylation of Smad1, Smad4 directly binds to phospho-Smad1 and translocates to the nucleolus where they initiate transcription factor RunX2. Besides this CAFG binds to Wnt-frizzled receptor and activates β-catenin translocation to the nucleolus where it binds to TCF/LEF complex and promotes osteoblastogenesis. CAFG increases OPG levels to inhibit osteoclastogenesis. The same pathway further initiates intramembranous ossification at the site of injury to repair bone
